ADRA2A
Organism: Homo sapiens
Protein name: Alpha-2A adrenergic receptor

Ligands in cell-cell communication lists:
- GNAI2 (Guanine nucleotide-binding protein G(i) subunit alpha-2): listed by Baccin 2019 (via LIANA), CellTalkDB, EMBRACE (via LIANA), LIANA consensus, LRdb, OmniPath ligrecextra, Ramilowski 2015, connectomeDB2020, iTALK; plasma membrane ligand; literature supported; PMID 7887906
- CCL27 (C-C motif chemokine 27): listed by CellTalkDB, LIANA consensus, LRdb, NicheNet v1, NicheNet v2, OmniPath ligrecextra; predicted; PMID 32196115
- CCL28 (C-C motif chemokine 28): listed by CellTalkDB, LIANA consensus, LRdb, NicheNet v1, NicheNet v2, OmniPath ligrecextra; predicted; PMID 32196115
- CXCL5 (C-X-C motif chemokine 5): listed by CellTalkDB, LIANA consensus, LRdb, NicheNet v1, NicheNet v2, OmniPath ligrecextra; predicted; PMID 32196115
- INSL5 (Insulin-like peptide INSL5): listed by CellTalkDB, LIANA consensus, LRdb, NicheNet v1, NicheNet v2, OmniPath ligrecextra; predicted; PMID 32196115
- PENK (Proenkephalin-A): listed by CellTalkDB, LIANA consensus, LRdb, NicheNet v1, NicheNet v2, OmniPath ligrecextra; predicted; PMID 32196115
- PPBP (Platelet basic protein): listed by CellTalkDB, LIANA consensus, LRdb, NicheNet v1, NicheNet v2, OmniPath ligrecextra; predicted; PMID 32196115
- PPY (Pancreatic polypeptide prohormone): listed by CellTalkDB, LIANA consensus, LRdb, NicheNet v1, NicheNet v2, OmniPath ligrecextra; predicted; PMID 32196115
- SAA1 (Serum amyloid A-1 protein): listed by CellTalkDB, LIANA consensus, LRdb, NicheNet v1, NicheNet v2, OmniPath ligrecextra; predicted; PMID 32196115
- AGT (Angiotensinogen): listed by CellTalkDB, LIANA consensus, LRdb, NicheNet v1, OmniPath ligrecextra; predicted; PMID 32196115
- APLN (Apelin): listed by CellTalkDB, LIANA consensus, LRdb, NicheNet v1, OmniPath ligrecextra; predicted; PMID 32196115
- APP (Amyloid-beta precursor protein): listed by CellTalkDB, ConnectomeDB2025, LIANA consensus, LRdb, OmniPath ligrecextra; inferred from the human pair; PMID 32196115, 28646018
- C5 (Complement C5): listed by CellTalkDB, LIANA consensus, LRdb, NicheNet v1, OmniPath ligrecextra; predicted; PMID 32196115
- CCL19 (C-C motif chemokine 19): listed by CellTalkDB, LIANA consensus, LRdb, NicheNet v1, OmniPath ligrecextra; predicted; PMID 32196115
- CCL20 (C-C motif chemokine 20): listed by CellTalkDB, LIANA consensus, LRdb, NicheNet v1, OmniPath ligrecextra; predicted; PMID 32196115
- CCL21 (C-C motif chemokine 21): listed by CellTalkDB, LIANA consensus, LRdb, NicheNet v1, OmniPath ligrecextra; predicted; PMID 32196115
- CCL25 (C-C motif chemokine 25): listed by CellTalkDB, LIANA consensus, LRdb, NicheNet v1, OmniPath ligrecextra; predicted; PMID 32196115
- CCL5 (C-C motif chemokine 5): listed by CellTalkDB, LIANA consensus, LRdb, NicheNet v1, OmniPath ligrecextra; predicted; PMID 32196115
- CORT (Cortistatin): listed by CellTalkDB, LIANA consensus, LRdb, NicheNet v1, OmniPath ligrecextra; predicted; PMID 32196115
- CXCL10 (C-X-C motif chemokine 10): listed by CellTalkDB, LIANA consensus, LRdb, NicheNet v1, OmniPath ligrecextra; predicted; PMID 32196115
- CXCL11 (C-X-C motif chemokine 11): listed by CellTalkDB, LIANA consensus, LRdb, NicheNet v1, OmniPath ligrecextra; predicted; PMID 32196115
- CXCL13 (C-X-C motif chemokine 13): listed by CellTalkDB, LIANA consensus, LRdb, NicheNet v1, OmniPath ligrecextra; predicted; PMID 32196115
- CXCL16 (C-X-C motif chemokine 16): listed by CellTalkDB, LRdb, NicheNet v1, NicheNet v2, OmniPath ligrecextra; predicted; PMID 32196115
- CXCL3 (C-X-C motif chemokine 3): listed by CellTalkDB, LRdb, NicheNet v1, NicheNet v2, OmniPath ligrecextra; predicted; PMID 32196115
- CXCL6 (C-X-C motif chemokine 6): listed by CellTalkDB, LIANA consensus, LRdb, NicheNet v1, OmniPath ligrecextra; predicted; PMID 32196115
- CXCL9 (C-X-C motif chemokine 9): listed by CellTalkDB, LIANA consensus, LRdb, NicheNet v1, OmniPath ligrecextra; predicted; PMID 32196115
- GAL (Galanin peptides): listed by CellTalkDB, LIANA consensus, LRdb, NicheNet v1, OmniPath ligrecextra; predicted; PMID 32196115
- NMS (Neuromedin-S): listed by CellTalkDB, LIANA consensus, LRdb, NicheNet v2, OmniPath ligrecextra; PMID 32196115
- NPB (Neuropeptide B): listed by CellTalkDB, LIANA consensus, LRdb, NicheNet v2, OmniPath ligrecextra; PMID 32196115
- NPW (Neuropeptide W): listed by CellTalkDB, LIANA consensus, LRdb, NicheNet v2, OmniPath ligrecextra; PMID 32196115
- NPY (Pro-neuropeptide Y): listed by CellTalkDB, LIANA consensus, LRdb, NicheNet v1, OmniPath ligrecextra; predicted; PMID 32196115
- PDYN (Proenkephalin-B): listed by CellTalkDB, LIANA consensus, LRdb, NicheNet v1, OmniPath ligrecextra; predicted; PMID 32196115
- PF4 (Platelet factor 4): listed by CellTalkDB, LIANA consensus, LRdb, NicheNet v1, OmniPath ligrecextra; predicted; PMID 32196115
- PMCH (Pro-MCH): listed by CellTalkDB, LIANA consensus, LRdb, NicheNet v1, OmniPath ligrecextra; predicted; PMID 32196115
- PNOC (Prepronociceptin): listed by CellTalkDB, LIANA consensus, LRdb, NicheNet v1, OmniPath ligrecextra; predicted; PMID 32196115
- POMC (Pro-opiomelanocortin): listed by CellTalkDB, LIANA consensus, LRdb, NicheNet v1, OmniPath ligrecextra; predicted; PMID 32196115
- PYY (Peptide YY): listed by CellTalkDB, LIANA consensus, LRdb, NicheNet v1, OmniPath ligrecextra; predicted; PMID 32196115
- RLN3 (Relaxin-3): listed by CellTalkDB, LIANA consensus, LRdb, NicheNet v1, OmniPath ligrecextra; predicted; PMID 32196115
- SST (Somatostatin): listed by CellTalkDB, LIANA consensus, LRdb, NicheNet v1, OmniPath ligrecextra; predicted; PMID 32196115
- ANXA1 (Annexin A1): listed by CellTalkDB, LIANA consensus, LRdb, OmniPath ligrecextra; PMID 32196115
- C3 (Complement C3): listed by CellTalkDB, LIANA consensus, LRdb, OmniPath ligrecextra; PMID 32196115
- CCL16 (C-C motif chemokine 16): listed by CellTalkDB, LIANA consensus, LRdb, OmniPath ligrecextra; PMID 32196115
- CXCL1 (Growth-regulated alpha protein): listed by CellTalkDB, LIANA consensus, LRdb, OmniPath ligrecextra; PMID 32196115
- CXCL12 (Stromal cell-derived factor 1): listed by CellTalkDB, LRdb, NicheNet v1, OmniPath ligrecextra; predicted; PMID 32196115
- CXCL2 (C-X-C motif chemokine 2): listed by CellTalkDB, LRdb, NicheNet v1, OmniPath ligrecextra; predicted; PMID 32196115
- CXCL8 (Interleukin-8): listed by CellTalkDB, LIANA consensus, LRdb, OmniPath ligrecextra; PMID 32196115
- HEBP1 (Heme-binding protein 1): listed by CellTalkDB, LIANA consensus, LRdb, OmniPath ligrecextra; PMID 32196115
- KNG1 (Kininogen-1): listed by CellTalkDB, LIANA consensus, LRdb, OmniPath ligrecextra; PMID 32196115
- NMU (Neuromedin-U): listed by CellTalkDB, LIANA consensus, LRdb, OmniPath ligrecextra; PMID 32196115
- CCL23 (C-C motif chemokine 23): listed by LRdb, OmniPath ligrecextra
- DBH (Dopamine beta-hydroxylase): listed by HPMR (via LIANA), NicheNet v2
- DBH+SLC18A1: listed by CellChatDB v2, OmniPath ligrecextra; Noradrenaline signalling; non-protein signaling; PMID 29733063
- DBH+SLC18A2: listed by CellChatDB v2, OmniPath ligrecextra; Noradrenaline signalling; non-protein signaling; PMID 29733063
- DBH+SLC6A2: listed by CellChatDB v2, OmniPath ligrecextra; Noradrenaline signalling; non-protein signaling; PMID 29733063
- Epinephrine: listed by MEBOCOST, MetaLinksDB; metabolite receptor; metabolite activation
- MT-RNR2 (Humanin): listed by LRdb, OmniPath ligrecextra
- Norepinephrine: listed by MEBOCOST, MetaLinksDB; metabolite receptor; metabolite activation; metabolite binding; score 994
- PNMT (Phenylethanolamine N-methyltransferase): listed by OmniPath ligrecextra, Pavlicev 2017
- PNMT+SLC18A1: listed by CellChatDB v2, OmniPath ligrecextra; Adrenaline signalling; non-protein signaling; PMID 29733063
- PNMT+SLC18A2: listed by CellChatDB v2, OmniPath ligrecextra; Adrenaline signalling; non-protein signaling; PMID 29733063
- (-)-Morphine: listed by MetaLinksDB; metabolite binding; score 544
- 2-Arachidonyl Glycerol ether: listed by MetaLinksDB; metabolite binding; score 205
- Acetaldehyde: listed by MetaLinksDB; metabolite binding; score 322
- Acetylcholine: listed by MetaLinksDB; metabolite activation; score 931
- Adenosine: listed by MetaLinksDB; metabolite binding; score 930
- Adrenaline (made or released through PNMT+SLC18A1): listed by CellPhoneDB v5; Signaling by Adrenaline; ligand-receptor
- Adrenaline (made or released through PNMT+SLC18A2): listed by CellPhoneDB v5; Signaling by Adrenaline; ligand-receptor
- Alfentanil: listed by MetaLinksDB; metabolite binding; score 273
- Amitriptyline: listed by MetaLinksDB; metabolite binding; score 921; metabolite inhibition
- Amoxapine: listed by MetaLinksDB; metabolite binding; score 870; metabolite inhibition
- Amphetamine: listed by MetaLinksDB; metabolite binding; score 815; score 864
- Anandamide: listed by MetaLinksDB; metabolite binding; score 211
- Carvedilol: listed by MetaLinksDB; metabolite binding; score 950; metabolite inhibition
- Chlorpromazine: listed by MetaLinksDB; metabolite binding; score 934
- Ciprofloxacin: listed by MetaLinksDB; metabolite binding; score 282
- Clenbuterol: listed by MetaLinksDB; metabolite binding; score 276
- Cyclohexylamine: listed by MetaLinksDB; metabolite binding; score 307
- D-Mannose: listed by MetaLinksDB; metabolite binding; score 322
- Desipramine: listed by MetaLinksDB; metabolite binding; score 890
- Dopamine: listed by MetaLinksDB; metabolite binding; score 950
- Doxepin: listed by MetaLinksDB; metabolite binding; score 800; metabolite inhibition
- Epi (made or released through TH+DDC+DBH+PNMT+SLC18A1+SLC18A2): listed by NeuronChatDB; Neurotransmitter
- Epinephrine (made or released through PNMT): listed by CellPhoneDB v5; Signaling by Epinephrine; ligand-receptor
- Glycine: listed by MetaLinksDB; metabolite binding; score 360
- Guanosine diphosphate: listed by MetaLinksDB; metabolite activation; score 900
- Guanosine triphosphate: listed by MetaLinksDB; metabolite activation; score 900
- Histamine: listed by MetaLinksDB; metabolite binding; score 944; metabolite activation
- MG(0:0/20:4(5Z,8Z,11Z,14Z)/0:0): listed by MetaLinksDB; metabolite binding; score 910
- Maprotiline: listed by MetaLinksDB; metabolite binding; score 854; metabolite inhibition
- NE (made or released through TH+DDC+DBH+SLC18A1+SLC18A2): listed by NeuronChatDB; Neurotransmitter
- Noradrenaline (made or released through DBH+SLC18A1): listed by CellPhoneDB v5; Signaling by Noradrenaline; ligand-receptor
- Noradrenaline (made or released through DBH+SLC18A2): listed by CellPhoneDB v5; Signaling by Noradrenaline; ligand-receptor
- Noradrenaline (made or released through DBH+SLC6A2): listed by CellPhoneDB v5; Signaling by Noradrenaline; ligand-receptor
- Nortriptyline: listed by MetaLinksDB; metabolite binding; score 908; metabolite inhibition
- Oxymetazoline: listed by MetaLinksDB; metabolite binding; score 994; metabolite activation
- PA(16:0/16:0): listed by MetaLinksDB; metabolite binding; score 322
- PE(16:0/16:0): listed by MetaLinksDB; metabolite binding; score 322
- Palmitic acid: listed by MetaLinksDB; metabolite binding; score 467; metabolite activation
- Polyoxyethylene 40 monostearate: listed by MetaLinksDB; metabolite binding; score 287
- Prazosin: listed by MetaLinksDB; metabolite binding; score 973; metabolite inhibition
- Prostaglandin D2: listed by MetaLinksDB; metabolite activation
- Prostaglandin E1: listed by MetaLinksDB; metabolite binding; score 271
- Prostaglandin E2: listed by MetaLinksDB; metabolite binding; score 928
- Retinal: listed by MetaLinksDB; metabolite binding; score 322
- Serotonin: listed by MetaLinksDB; metabolite binding; score 937
- Stigmastanol: listed by MetaLinksDB; metabolite binding; score 822
- Tamsulosin: listed by MetaLinksDB; metabolite binding; score 816; metabolite inhibition
- Thioproperazine: listed by MetaLinksDB; metabolite binding; score 275
- Thymidine: listed by MetaLinksDB; metabolite binding; score 205
- Trazodone: listed by MetaLinksDB; metabolite binding; score 913; metabolite inhibition
- Trehalose: listed by MetaLinksDB; metabolite binding; score 322
- Valsartan: listed by MetaLinksDB; metabolite binding; score 417; metabolite activation
- Xylometazoline: listed by MetaLinksDB; metabolite pred_bind; score 937; metabolite binding; metabolite activation
- beta-Ionone: listed by MetaLinksDB; metabolite binding; score 322